Farnesol
Danio rerio, Comparative Toxicogenomics Database, MeSH D005204

Farnesol results in increased expression of mRNA:
- cyp20a1 (PMID 26853319)
